Pathway figure: Example of a shortest path in a metabolic reaction network and a metabolic correlation network
Paper: Consistency analysis of metabolic correlation networks. Mark Müller-Linow, et al. BMC Syst Biol. 2007;1:44-44. PMC2077335, F7
Possible Homo sapiens genes, matched automatically to the figure's text: WDTC1

Caption: Example of a shortest path in a metabolic reaction network and a metabolic correlation network. The transformation of glucose to glucose-6-phosphate in glycolysis is represented by one connection in the pathway network. In this example of a sparsely connected but non-fragmented correlation network (parameter constellation: sampling point 0.5 h light, ω = 8 and κ = 0.85) the shortest path between this pair of metabolites consists of 5 links (numbers next to the links denote the individual correlation strength of the involved metabolite pairs; here, the correlation strength between glucose and glucose-6-phosphate is 0.13.). The deviation of path lengths shown in this example just demonstrates the possible structural differences within these networks.
